iJN1463: Transport, Outer Membrane (part 2 of 2)
Organism: Pseudomonas putida KT2440
302 reactions and 38 genes.

150. 7 Phenylheptanoic acid transport via diffusion  extracellular to periplasm
   7 Phenylheptanoic acid [extracellular space] → 7 Phenylheptanoic acid [periplasm]
   Genes: PP_1689

151. 6 Phenylhexanoic transport via diffusion  extracellular to periplasm
   6 Phenylhexanoic acid [extracellular space] → 6 Phenylhexanoic acid [periplasm]
   Genes: PP_1689

152. Heme ton dependend transport system  extracellular to periplasm
   H+ [periplasm] + Protoheme [extracellular space] → H+ [cytosol] + Protoheme [periplasm]
   Genes: PP_1006 and (exbB [PP_5306] and exbD [PP_5307] and tonB [PP_5308])

153. 9 Phenylnonanoic acid transport via diffusion  extracellular to periplasm
   9 Phenylnonanoic acid [extracellular space] → 9 Phenylnonanoic acid [periplasm]
   Genes: PP_1689

154. 8 Phenyloctanoic acid transport via diffusion  extracellular to periplasm
   8 Phenyloctanoic acid [extracellular space] → 8 Phenyloctanoic acid [periplasm]
   Genes: PP_1689

155. 5 Phenylvaleric acid transport via diffusion  extracellular to periplasm
   5 phenylvaleric acid [extracellular space] → 5 phenylvaleric acid [periplasm]
   Genes: PP_1689

156. L-phenylalanine transport via diffusion (extracellular to periplasm)
   L-Phenylalanine [extracellular space] ⇌ L-Phenylalanine [periplasm]
   Rhea 27952, 27951; MetaNetX MNXR102637

157. Phenyl pyruvate transport ex    pp
   Phenylpyruvate [extracellular space] ⇌ Phenylpyruvate [periplasm]

158. Phosphate transport via diffusion (extracellular to periplasm)
   Phosphate [extracellular space] ⇌ Phosphate [periplasm]
   Genes: oprP [PP_0037]
   Rhea 32824, 32826; MetaNetX MNXR102871

159. Pantothenate transport via diffusion (extracellular to periplasm)
   (R)-Pantothenate [extracellular space] ⇌ (R)-Pantothenate [periplasm]
   Rhea 34978, 34975; MetaNetX MNXR103051

160. Diphosphate transporter  periplasm
   Diphosphate [extracellular space] ⇌ Diphosphate [periplasm]
   Genes: oprP [PP_0037]

161. L-Prolinylglycine transport via diffusion (extracellular to periplasm)
   L-Prolinylglycine [extracellular space] ⇌ L-Prolinylglycine [periplasm]
   Genes: opdP [PP_0883]
   MetaNetX MNXR103191

162. L-proline transport via diffusion (extracellular to periplasm)
   L-Proline [extracellular space] ⇌ L-Proline [periplasm]
   Genes: opdB [PP_5250]
   MetaNetX MNXR103213

163. Pentanoate transport via diffusion (extracellular to periplasm)
   Pentanoate [extracellular space] ⇌ Pentanoate [periplasm]
   MetaNetX MNXR103320

164. Putrescine transport via diffusion (extracellular to periplasm)
   Putrescine [extracellular space] ⇌ Putrescine [periplasm]
   MetaNetX MNXR103339

165. 6E  Octadec 6 enoic acid transport via facilitated irreversible diffusion  extracellular to periplasm
   Petroselaidic acid [extracellular space] → Petroselaidic acid [periplasm]
   Genes: PP_1689

166. Pyridoxamine transport via diffusion (extracellular)
   Pyridoxamine [extracellular space] ⇌ Pyridoxamine [periplasm]
   Rhea 28468, 28467; MetaNetX MNXR103358

167. Pyruvate transport via diffusion (extracellular to periplasm)
   Pyruvate [extracellular space] ⇌ Pyruvate [periplasm]
   MetaNetX MNXR103384

168. P xylene  outer membrane porin transport
   P-methyltoluene [extracellular space] ⇌ P-methyltoluene [periplasm]
   MetaNetX MNXR103388

169. Quinate transport via diffusion (extracellular to periplasm)
   Quinate [extracellular space] ⇌ Quinate [periplasm]
   Genes: oprB-III [PP_3570]
   Rhea 35197, 35195; MetaNetX MNXR103397

170. R 3 Hydroxy acid transport diffusion C100  extracellular to periplasm
   3 hydroxydecanoic acid [periplasm] ⇌ 3 hydroxydecanoic acid [extracellular space]

171. R 3 Hydroxy acid transport diffusion C101  extracellular to periplasm
   3 Hydroxy 4Z decenic acid [periplasm] ⇌ 3 Hydroxy 4Z decenic acid [extracellular space]

172. R 3 Hydroxy acid transport diffusion C120  extracellular to periplasm
   3 Hydroxydodecanoic acid [periplasm] ⇌ 3 Hydroxydodecanoic acid [extracellular space]

173. R 3 Hydroxy acid transport diffusion C121d6  extracellular to periplasm
   3 Hydroxydodecanoic 6 en acid [periplasm] ⇌ 3 Hydroxydodecanoic 6 en acid [extracellular space]

174. R 3 Hydroxy acid transport diffusion C121  extracellularperiplasm
   3 Hydroxydodecanoic 5 en acid [periplasm] ⇌ 3 Hydroxydodecanoic 5 en acid [extracellular space]

175. R 3 Hydroxy acid transport diffusion C140  extracellularperiplasm
   3 Hydroxytetradecanoic acid [periplasm] ⇌ 3 Hydroxytetradecanoic acid [extracellular space]

176. R 3 Hydroxy acid transport diffusion C141d5 extracellularperiplasm
   3 hydroxy 5Z tetradecenic acid [periplasm] ⇌ 3 hydroxy 5Z tetradecenic acid [extracellular space]

177. R 3 Hydroxy acid transport diffusion C141  extracellularperiplasm
   3 hydroxy cis myristol 7 en [periplasm] ⇌ 3 hydroxy cis myristol 7 en [extracellular space]

178. R 3 Hydroxy acid transport diffusion C142  extracellularperiplasm
   3 hydroxy 5Z 8Z tetradecedienic acid [periplasm] ⇌ 3 hydroxy 5Z 8Z tetradecedienic acid [extracellular space]

179. R 3 Hydroxy acid transport diffusion C160  extracellularperiplasm
   3 Hydroxyhexadecanoic acid [periplasm] ⇌ 3 Hydroxyhexadecanoic acid [extracellular space]

180. R 3 Hydroxy acid transport diffusion C40  extracellular to periplasm
   (R)-3-Hydroxybutanoate [periplasm] ⇌ (R)-3-Hydroxybutanoate [extracellular space]

181. R 3 Hydroxy acid transport diffusion C50  extracellular to periplasm
   3 Hydroxypentanoic acid [periplasm] ⇌ 3 Hydroxypentanoic acid [extracellular space]

182. R 3 Hydroxy acid transport diffusion C60  extracellular to periplasm
   3 hydroxyhexanoic acid [periplasm] ⇌ 3 hydroxyhexanoic acid [extracellular space]

183. R 3 Hydroxy acid transport diffusion C70  extracellular to periplasm
   3 hydroxyheptanoic acid [periplasm] ⇌ 3 hydroxyheptanoic acid [extracellular space]

184. R 3 Hydroxy acid transport diffusion C80  extracellular to periplasm
   3 hydroxyoctanoic acid [periplasm] ⇌ 3 hydroxyoctanoic acid [extracellular space]

185. R 3 Hydroxy acid transport diffusion C90  extracellular to periplasm
   3 hydroxynonanoic acid [periplasm] ⇌ 3 hydroxynonanoic acid [extracellular space]

186. R 3 Hydroxyphenyl acid transport diffusion C100  extracellularperiplasm
   3 Hydroxy 10 phenyldecanoic acid [periplasm] ⇌ 3 Hydroxy 10 phenyldecanoic acid [extracellular space]

187. R 3 Hydroxyphenyl acid transport diffusion C40  extracellularperiplasm
   3 Hydroxyphenylbutanoic acid [periplasm] ⇌ 3 Hydroxyphenylbutanoic acid [extracellular space]

188. R 3 Hydroxyphenyl acid transport diffusion C50  extracellularperiplasm
   3 Hydroxy 5 phenylpentanoic acic [periplasm] ⇌ 3 Hydroxy 5 phenylpentanoic acic [extracellular space]

189. R 3 Hydroxyphenyl acid transport diffusion C60  extracellularperiplasm
   3 Hydroxy 6 phenylhexanoic acid [periplasm] ⇌ 3 Hydroxy 6 phenylhexanoic acid [extracellular space]

190. R 3 Hydroxyphenyl acid transport diffusion C70  extracellularperiplasm
   3 Hydroxy 7 phenylheptanoic acid [periplasm] ⇌ 3 Hydroxy 7 phenylheptanoic acid [extracellular space]

191. R 3 Hydroxyphenyl acid transport diffusion C80  extracellularperiplasm
   3 Hydroxy 8 phenyloctanoic acid [periplasm] ⇌ 3 Hydroxy 8 phenyloctanoic acid [extracellular space]

192. R 3 Hydroxyphenyl acid transport diffusion C90  extracellularperiplasm
   3 Hydroxy 9 phenylnonanoic acid [periplasm] ⇌ 3 Hydroxy 9 phenylnonanoic acid [extracellular space]

193. R 3 Hydroxyacetylthio acid transport diffusion C40  extracellularperiplasm
   3 Hydroxy 4 acetylthiobutanoic acid [periplasm] ⇌ 3 Hydroxy 4 acetylthiobutanoic acid [extracellular space]

194. R 3 Hydroxyacetylthio acid transport diffusion C60  extracellularperiplasm
   3 Hydroxy 6acetylthiohexanoic acid [periplasm] ⇌ 3 Hydroxy 6acetylthiohexanoic acid [extracellular space]

195. Ribose transport via diffusion (extracellular to periplasm)
   D-Ribose [extracellular space] ⇌ D-Ribose [periplasm]
   MetaNetX MNXR104036

196. Selenate transport via diffusion (extracellular to periplasm)
   Selenate [extracellular space] ⇌ Selenate [periplasm]
   Rhea 34889, 34887; MetaNetX MNXR104327

197. L-serine transport via diffusion (extracellular to periplasm)
   L-Serine [extracellular space] ⇌ L-Serine [periplasm]
   Rhea 35033, 35034; MetaNetX MNXR104354

198. Siroheme ton dependend transport system  extracellular to periplasm
   H+ [periplasm] + Siroheme [extracellular space] → H+ [cytosol] + Siroheme [periplasm]
   Genes: PP_1006 and (exbB [PP_5306] and exbD [PP_5307] and tonB [PP_5308])

199. Shikimate transport via diffusion (extracellular to periplasm)
   Shikimate [extracellular space] ⇌ Shikimate [periplasm]
   MetaNetX MNXR104394

200. SO2 transport via diffusion (extracellular to periplasm)
   Sulfur dioxide [extracellular space] ⇌ Sulfur dioxide [periplasm]
   MetaNetX MNXR104456

201. Sulfite transport via diffusion (extracellular to periplasm)
   Sulfite [extracellular space] ⇌ Sulfite [periplasm]
   MetaNetX MNXR104460

202. Sulfate transport via diffusion (extracellular to periplasm)
   Sulfate [extracellular space] ⇌ Sulfate [periplasm]
   Rhea 34983, 34984; MetaNetX MNXR104469

203. Spermidine transport via diffusion (extracellular to periplasm)
   Spermidine [extracellular space] ⇌ Spermidine [periplasm]
   Rhea 35040, 35039; MetaNetX MNXR104495

204. Succinate transport via diffusion (extracellular to periplasm)
   Succinate [extracellular space] ⇌ Succinate [periplasm]
   MetaNetX MNXR104619

205. Sulfoaceate transport via diffusion (extracellular to periplasm)
   Sulfoacetate [extracellular space] ⇌ Sulfoacetate [periplasm]
   Genes: oprE [PP_0234]
   MetaNetX MNXR104646

206. T4HCINNM transport via diffusion  extracellular to periplasm
   Trans 4 Hydroxycinnamate [extracellular space] ⇌ Trans 4 Hydroxycinnamate [periplasm]
   MetaNetX MNXR104662

207. Taurine transport via diffusion (extracellular to periplasm)
   Taurine [extracellular space] ⇌ Taurine [periplasm]
   Genes: oprE [PP_0234]
   MetaNetX MNXR104733

208. Thiocyanate transport via diffusion (extracellular to periplasm)
   Thiocyanate [extracellular space] ⇌ Thiocyanate [periplasm]
   MetaNetX MNXR104749

209. L-threonine transport via diffusion (extracellular to periplasm)
   L-Threonine [extracellular space] ⇌ L-Threonine [periplasm]
   Rhea 35022, 35020; MetaNetX MNXR104852

210. Thymine transport via diffusion (extracellular to periplasm)
   Thymine [extracellular space] ⇌ Thymine [periplasm]
   MetaNetX MNXR104853

211. Trinitrotoluene transport via diffusion  extracellular to periplasm  irreversible
   2 4 6 Trinitrotoluene [extracellular space] → 2 4 6 Trinitrotoluene [periplasm]

212. Toluene  outer membrane porin transport
   Toluene [extracellular space] ⇌ Toluene [periplasm]
   Genes: pWW0_127
   MetaNetX MNXR104917

213. L-tryptophan transport via diffusion (extracellular to periplasm)
   L-Tryptophan [extracellular space] ⇌ L-Tryptophan [periplasm]
   MetaNetX MNXR104949

214. Thiosulfate transport via diffusion (extracellular to periplasm)
   Thiosulfate [extracellular space] ⇌ Thiosulfate [periplasm]
   Rhea 32808, 32810; MetaNetX MNXR104966

215. Tetradecanoate transport via facilitated irreversible diffusion (extracellular to periplasm)
   Tetradecanoate (n-C14:0) [extracellular space] → Tetradecanoate (n-C14:0) [periplasm]
   Genes: PP_1689
   MetaNetX MNXR99092

216. Tetradecenoate transport via facilitated irreversible diffusion (extracellular to periplasm)
   Tetradecenoate (n-C14:1) [extracellular space] → Tetradecenoate (n-C14:1) [periplasm]
   Genes: PP_1689
   MetaNetX MNXR99096

217. Tetracycline transport via diffusion (extracellular to periplasm)
   Tetracycline [extracellular space] ⇌ Tetracycline [periplasm]
   Rhea 35242, 35240; MetaNetX MNXR104976

218. Tungstate transport via diffusion (extracellular to periplasm)
   Tungstate [extracellular space] ⇌ Tungstate [periplasm]
   Rhea 32842, 32841; MetaNetX MNXR104979

219. L-tyrosine transport via diffusion (extracellular to periplasm)
   L-Tyrosine [extracellular space] ⇌ L-Tyrosine [periplasm]
   Genes: opdT-II [PP_3630]
   MetaNetX MNXR105002

220. Uracil transport via diffusion (extracellular to periplasm)
   Uracil [extracellular space] ⇌ Uracil [periplasm]
   Rhea 27320, 28622; MetaNetX MNXR105147

221. Urea transport via diffusion (extracellular to periplasm)
   Urea [extracellular space] ⇌ Urea [periplasm]
   Rhea 32802, 32799; MetaNetX MNXR105156

222. Uridine transport via diffusion (extracellular to periplasm)
   Uridine [extracellular space] ⇌ Uridine [periplasm]
   Genes: PP_4291 or PP_4293
   MetaNetX MNXR105165

223. Vacenic acid  transport via  extracellular to periplasm
   Vaccenic acid [extracellular space] → Vaccenic acid [periplasm]
   Genes: PP_1689

224. L-valine transport via diffusion (extracellular to periplasm)
   L-Valine [extracellular space] ⇌ L-Valine [periplasm]
   Rhea 29706, 29703; MetaNetX MNXR105190

225. Vanillin transport via diffusion  extracellular to periplasm
   Vanillin [extracellular space] ⇌ Vanillin [periplasm]
   Genes: galP-IV [PP_3739]
   MetaNetX MNXR105193

226. Vanillate transport via diffusion  extracellular to periplasm
   Vanillate [extracellular space] ⇌ Vanillate [periplasm]
   Genes: galP-IV [PP_3739] or galP-II [PP_1383]
   MetaNetX MNXR105194

227. Xanthine transport via diffusion (extracellular to periplasm)
   Xanthine [extracellular space] ⇌ Xanthine [periplasm]
   MetaNetX MNXR105226

228. Zinc (Zn+2) transport via diffusion (extracellular to periplasm)
   Zinc [extracellular space] ⇌ Zinc [periplasm]
   Rhea 29353, 29351; MetaNetX MNXR105280

229. 4 Hydroxypentanoate transport via diffusion
   4 Hydroxypentanoate [extracellular space] ⇌ 4 Hydroxypentanoate [periplasm]

230. 4 Oxopentanoate transport via diffusion
   4 Oxopentanoate [extracellular space] ⇌ 4 Oxopentanoate [periplasm]

231. N Acetylmethionine sulfoximine transport periplasm
   N Acetylmethionine sulfoximine [extracellular space] ⇌ N Acetylmethionine sulfoximine [periplasm]

232. N Acetylphosphinothricin transport periplasm
   N Acetylphosphinothricin [extracellular space] ⇌ N Acetylphosphinothricin [periplasm]

233. D2ONE transport via diffusion extracellular to periplasm
   2 Decanone [extracellular space] ⇌ 2 Decanone [periplasm]

234. D3ONE transport via diffusion extracellular to periplasm
   3 Decanone [extracellular space] ⇌ 3 Decanone [periplasm]

235. D4ONE transport via diffusion extracellular to periplasm
   4 Decanone [extracellular space] ⇌ 4 Decanone [periplasm]

236. Methionine sulfoximine transport periplasm
   Methionine sulfoximine [extracellular space] ⇌ Methionine sulfoximine [periplasm]

237. N2ONE transport via diffusion extracellular to periplasm
   2 Nonanone [extracellular space] ⇌ 2 Nonanone [periplasm]

238. L Phosphinothricin transport periplasm
   L Phosphinothricin [extracellular space] ⇌ L Phosphinothricin [periplasm]

239. UND2ONE transport via diffusion extracellular to periplasm
   2 Undecanone [extracellular space] ⇌ 2 Undecanone [periplasm]

240. D amino valeric acid transport via diffusion  extracellular to periplasm
   5-Aminopentanoate [extracellular space] ⇌ 5-Aminopentanoate [periplasm]

241. L oxoproline transport via diffusion  extracellular
   5-Oxoproline [extracellular space] ⇌ 5-Oxoproline [periplasm]

242. 6 acetylthiohexanoic acid transport via diffusion  extracellular to periplasm
   6 acetylthiohexanoic acid [extracellular space] → 6 acetylthiohexanoic acid [periplasm]
   Genes: PP_1689

243. Nicotinic acid transport
   6-Hydroxynicotinate [extracellular space] ⇌ 6-Hydroxynicotinate [periplasm]
   Genes: nicP-II [PP_3939]

244. 4-aminobutyrate transport via diffusion (extracellular to periplasm)
   4-Aminobutanoate [extracellular space] ⇌ 4-Aminobutanoate [periplasm]
   Rhea 35035, 35036; MetaNetX MNXR94993

245. Acetoacetate transport via diffusion (extracellular to periplasm)
   Acetoacetate [extracellular space] ⇌ Acetoacetate [periplasm]
   Rhea 29753, 29752; MetaNetX MNXR95208

246. Acetaldehyde transport via diffusion (extracellular to periplasm)
   Acetaldehyde [extracellular space] ⇌ Acetaldehyde [periplasm]
   MetaNetX MNXR95212

247. Acetoin transpor  external
   R Acetoin [extracellular space] ⇌ R Acetoin [periplasm]

248. Acetate transport via diffusion (extracellular to periplasm)
   Acetate [extracellular space] ⇌ Acetate [periplasm]
   Rhea 27817, 27814; MetaNetX MNXR95431

249. Adenine transport via diffusion (extracellular to periplasm)
   Adenine [extracellular space] ⇌ Adenine [periplasm]
   MetaNetX MNXR95445

250. Adenosine transport via diffusion (extracellular to periplasm)
   Adenosine [extracellular space] ⇌ Adenosine [periplasm]
   Genes: PP_4291 or PP_4293
   MetaNetX MNXR95460

251. Adenosylcobalimin transport via ton system (extermal)
   Adenosylcobalamin [extracellular space] + H+ [periplasm] → Adenosylcobalamin [periplasm] + H+ [cytosol]
   Genes: PP_0525 and (exbB [PP_5306] and exbD [PP_5307] and tonB [PP_5308])
   MetaNetX MNXR95472

252. AEP transport via diffusion extracellular to periplasm
   2-Aminoethylphosphonate [extracellular space] ⇌ 2-Aminoethylphosphonate [periplasm]
   MetaNetX MNXR95499

253. Agmatine transport via diffusion (extracellular to periplasm)
   Agmatine [extracellular space] ⇌ Agmatine [periplasm]
   MetaNetX MNXR95556

254. Copper  Ag  transport via diffusion  extracellular to periplasm
   Silver [extracellular space] ⇌ Silver [periplasm]

255. Alpha-ketoglutarate transport via diffusion (extracellular to periplasm)
   2-Oxoglutarate [extracellular space] ⇌ 2-Oxoglutarate [periplasm]
   MetaNetX MNXR95663

256. D-alanyl-D-alanine (DalaDala) transport via diffusion (extracellular to periplasm)
   D-Alanyl-D-alanine [extracellular space] ⇌ D-Alanyl-D-alanine [periplasm]
   Genes: opdP [PP_0883]
   MetaNetX MNXR95679

257. L Alaninylhistidine transport via diffusion  extracellular to periplasm
   L alaninylhistidine [extracellular space] ⇌ L alaninylhistidine [periplasm]
   Genes: opdP [PP_0883]

258. L Alaninylleucine transport via diffusion  extracellular to periplasm
   L alaninylleucine [extracellular space] ⇌ L alaninylleucine [periplasm]
   Genes: opdP [PP_0883]

259. L Alaninylthreonine transport via diffusion  extracellular to periplasm
   L alaninylthreonine [extracellular space] ⇌ L alaninylthreonine [periplasm]
   Genes: opdP [PP_0883]

260. L Alaninyltryptophan transport via diffusion  extracellular to periplasm
   L alaninyltryptophan [extracellular space] ⇌ L alaninyltryptophan [periplasm]
   Genes: opdP [PP_0883]

261. L-alanine transport via diffusion (extracellular to periplasm)
   L-Alanine [extracellular space] ⇌ L-Alanine [periplasm]
   MetaNetX MNXR95706

262. L-aspartate transport via diffusion (extracellular to periplasm)
   L-Aspartate [extracellular space] ⇌ L-Aspartate [periplasm]
   MetaNetX MNXR96107

263. Beta alanyl L alanine transport via diffusion  extracellular to periplasm
   Beta alanylL alanine [extracellular space] ⇌ Beta alanylL alanine [periplasm]
   Genes: opdP [PP_0883]

264. Beta alanyl beta alanine transport via diffusion  extracellular to periplasm
   Beta alanyl beta alanine [extracellular space] ⇌ Beta alanyl beta alanine [periplasm]
   Genes: opdP [PP_0883]

265. Beta alanyl L glycine transport via diffusion  extracellular to periplasm
   Beta alanylL glycine [extracellular space] ⇌ Beta alanylL glycine [periplasm]
   Genes: opdP [PP_0883]

266. L Histidinylglycine transport via diffusion  extracellular to periplasm
   Beta alanylL leucine [extracellular space] ⇌ Beta alanylL leucine [periplasm]
   Genes: opdP [PP_0883]

267. Beta-alanine transport via diffusion (extracellular to periplasm)
   Beta-Alanine [extracellular space] ⇌ Beta-Alanine [periplasm]
   MetaNetX MNXR95682

268. Biliverdin transport via diffusion  extracellular to periplasm
   Biliverdin cytosol [extracellular space] ⇌ Biliverdin cytosol [periplasm]

269. Beta Alaninamide transport via diffusion  extracellular to periplasm
   Beta Alaninamide [extracellular space] ⇌ Beta Alaninamide [periplasm]
   Genes: opdP [PP_0883]

270. Butanediol transporter  external
   R R 2 3 Butanediol [extracellular space] ⇌ R R 2 3 Butanediol [periplasm]

271. Biotin transport via diffusion (extracellular to periplasm)
   Biotin [extracellular space] ⇌ Biotin [periplasm]
   Rhea 28459, 28461; MetaNetX MNXR96333

272. Butanesulfonate transport via diffusion (extracellular to periplasm)
   Butanesulfonate [extracellular space] ⇌ Butanesulfonate [periplasm]
   Genes: oprE [PP_0234]
   MetaNetX MNXR96351

273. 1 4 Diguanidinobutane transport via diffusion  extracellular to periplasm
   1 4 Diguanidinobutane [extracellular space] ⇌ 1 4 Diguanidinobutane [periplasm]

274. Chorismate transport via diffusion  extracellular to periplasm
   Chorismate [extracellular space] ⇌ Chorismate [periplasm]

275. Cinnamic acid transport  diffusion  extra organism
   Trans-Cinnamate [extracellular space] ⇌ Trans-Cinnamate [periplasm]

276. Citrate transport via diffusion (extracellular to periplasm)
   Citrate [extracellular space] ⇌ Citrate [periplasm]
   Genes: opdH [PP_1419] or PP_2058
   Rhea 33184, 33186; MetaNetX MNXR96756

277. Chloride (Cl-1) transport via diffusion (extracellular to periplasm)
   Chloride [extracellular space] ⇌ Chloride [periplasm]
   Rhea 29823, 29824; MetaNetX MNXR96797

278. Chloramphenicol transport via diffusion (extracellular to periplasm)
   Chloramphenicol [extracellular space] ⇌ Chloramphenicol [periplasm]
   Rhea 35288, 35290; MetaNetX MNXR96808

279. CO2 transport via diffusion (extracellular to periplasm)
   CO2 [extracellular space] ⇌ CO2 [periplasm]
   Genes: PP_s0001
   MetaNetX MNXR96810

280. Cobalt (Co+2) transport via diffusion (extracellular to periplasm)
   Co2+ [extracellular space] ⇌ Co2+ [periplasm]
   Rhea 28579, 28580; MetaNetX MNXR96821

281. Conyferyl alcohol transport via diffusion  extracellular to periplasm
   Coniferol [extracellular space] ⇌ Coniferol [periplasm]
   MetaNetX MNXR96848

282. Co transport via diffusion (extracellular to periplasm)
   Carbon monoxide [extracellular space] ⇌ Carbon monoxide [periplasm]
   Genes: PP_s0001
   MetaNetX MNXR96863

283. D-Alanine transport via diffusion (extracellular to periplasm)
   D-Alanine [extracellular space] ⇌ D-Alanine [periplasm]
   MetaNetX MNXR95702

284. 1,5-Diaminopentane transport via diffusion (extracellular to periplasm)
   1,5-Diaminopentane [extracellular space] ⇌ 1,5-Diaminopentane [periplasm]
   MetaNetX MNXR97147

285. D arginine transport via diffusion  extracellular to periplasm
   D-Arginine [extracellular space] ⇌ D-Arginine [periplasm]

286. D asparagine transport via diffusion  extracellular to periplasm
   D Asparagine [extracellular space] ⇌ D Asparagine [periplasm]

287. Decanoate transport via diffusion (extracellular to periplasm)
   Decanoate (n-C10:0) [extracellular space] → Decanoate (n-C10:0) [periplasm]
   Genes: PP_1689
   MetaNetX MNXR97181

288. Fatty acid (dodecanoate) transport via facilitated irreversible diffusion (extracellular to periplasm)
   Dodecanoate (n-C12:0) [extracellular space] → Dodecanoate (n-C12:0) [periplasm]
   Genes: PP_1689
   MetaNetX MNXR97211

289. Dopamine transport via diffusion (extracellular to periplasm)
   Dopamine [extracellular space] ⇌ Dopamine [periplasm]
   MetaNetX MNXR97758

290. D ornithine transport via diffusion  extracellular to periplasm
   D-Ornithine [extracellular space] ⇌ D-Ornithine [periplasm]

291. D phenylalanine transport via diffusion  extracellular to periplasm
   D-phenylalanine [extracellular space] ⇌ D-phenylalanine [periplasm]

292. D proline transport via diffusion  extracellular to periplasm
   D-Proline [extracellular space] ⇌ D-Proline [periplasm]

293. D-serine transport via diffusion (extracellular to periplasm)
   D-Serine [extracellular space] ⇌ D-Serine [periplasm]
   Rhea 29457, 29456; MetaNetX MNXR97799

294. D tyrosine transport via diffusion  extracellular to periplasm
   D Tyrosine [extracellular space] ⇌ D Tyrosine [periplasm]

295. D valine transport via diffusion  extracellular to periplasm
   D Valine [extracellular space] ⇌ D Valine [periplasm]

296. D-lactate transport via diffusion (extracellular to periplasm)
   D-Lactate [extracellular space] ⇌ D-Lactate [periplasm]
   MetaNetX MNXR97840

297. 3-methylbutanoic acid transport via diffusion (extracellular to periplasm)
   3-Methylbutanoic acid [extracellular space] ⇌ 3-Methylbutanoic acid [periplasm]
   MetaNetX MNXR94918

298. 3OXOADPt LPAREN ex RPAREN
   3-Oxoadipate [extracellular space] ⇌ 3-Oxoadipate [periplasm]
   MetaNetX MNXR94968

299. Protocatechuate outher membrane transport
   3,4-Dihydroxybenzoate [extracellular space] ⇌ 3,4-Dihydroxybenzoate [periplasm]
   Genes: pcaP [PP_1382]
   MetaNetX MNXR94985

300. 4-Hydroxybenzoate transport (extracellular)
   4-Hydroxybenzoate [extracellular space] ⇌ 4-Hydroxybenzoate [periplasm]
   Genes: galP-II [PP_1383]
   MetaNetX MNXR95013

301. Cis 4 hydroxy L proline transport  extracellular
   Cis 4 Hydroxy D proline [extracellular space] ⇌ Cis 4 Hydroxy D proline [periplasm]

302. Trans 4 hydroxy L proline transport  extracellular
   Trans 4 Hydroxy L proline [extracellular space] ⇌ Trans 4 Hydroxy L proline [periplasm]